One subsystem of OptFlux repository model iTZ479, a genome-scale metabolic model of Thermotoga maritima MSB8: 10 reactions and 13 genes.

- D-Glyceraldehyde + H+ + NADH <-> Glycerol + NAD+ in the cytoplasm. alcohol dehydrogenase (glycerol) (EC 1.1.1.21, 1.1.1.72), encoded by TM_0111 and TM_0920.
- Glycerol + NAD+ <-> Dihydroxyacetone + H+ + NADH in the cytoplasm. Glycerol dehydrogenase reversible, encoded by TM_0423.
- ATP + Glycerol -> ADP + Glycerol 3-phosphate + H+ in the cytoplasm. glycerol kinase (EC 2.7.1.30), encoded by TM_0952 or TM_1430.
- Glycerol 3-phosphate + NAD+ <-> Dihydroxyacetone phosphate + H+ + NADH in the cytoplasm. glycerol-3-phosphate dehydrogenase (NAD) (EC 1.1.1.8, 1.1.1.94), encoded by TM_1432 or TM_0378.
- Dihydroxyacetone phosphate + H2O -> Dihydroxyacetone + Phosphate in the cytoplasm. alkaline phosphatase (EC 3.1.3, 3.1.3.1, 3.1.3.2), encoded by TM_0156.
- ATP + D-Mannose -> ADP + H+ + D-Mannose 6-phosphate in the cytoplasm. hexokinase (D-mannose:ATP) (EC 2.7.1.1, 2.7.1.7), no gene assigned.
- D-Mannose 6-phosphate <-> D-Fructose 6-phosphate in the cytoplasm. mannose-6-phosphate isomerase (EC 5.3.1.8), encoded by TM_0736.
- H2O + Lactose -> D-Galactose + D-Glucose in the cytoplasm. b-galactosidase (EC 3.2.1.108, 3.2.1.23), encoded by TM_1195 or TM_1193.
- H2O + Maltose -> 2 D-Glucose in the cytoplasm. alpha-glucosidase (EC 3.2.1.20), encoded by TM_1834.
- ATP + D-Xylulose -> ADP + H+ + D-Xylulose 5-phosphate in the cytoplasm. xylulokinase (EC 2.7.1.17), encoded by TM_0116.

Genes: TM_0111, TM_0920, TM_0156, TM_1432, TM_0378, TM_0423, TM_0952, TM_1430, TM_1195, TM_1193, TM_1834, TM_0736, TM_0116

Subsystem: Alternate Carbon Metabolism